Participants:
- (2Z,6E)-farnesyl diphosphate [2-cis,6-trans-farnesyl diphosphate(3−)]: CHEBI:162247; formula C15H25O7P2, charge -3; SMILES CC(C)=CCC/C(C)=C/CC/C(C)=C\COP(=O)([O-])OP(=O)([O-])[O-]
- H2O [water]: CHEBI:15377; formula H2O, charge 0; SMILES O
- (6E)-nerolidol: CHEBI:141283; formula C15H26O, charge 0; SMILES C=CC(C)(O)CC/C=C(\C)CCC=C(C)C
- diphosphate [diphosphate(3−)]: CHEBI:33019; formula HO7P2, charge -3; SMILES O=P([O-])([O-])OP(=O)([O-])O
Reaction SMILES (left to right): CC(C)=CCC/C(C)=C/CC/C(C)=C\COP(=O)([O-])OP(=O)([O-])[O-].[H]O[H]>>C=CC(C)(O)CC/C=C(\C)CCC=C(C)C.O=P([O-])([O-])OP(=O)([O-])O
Status: approved, chemically balanced.

Literature: PMID:26936952

These participants make up RHEA:68820: (2Z,6E)-farnesyl diphosphate + H2O = (6E)-nerolidol + diphosphate
